1-16:0-2-18:2-digalactosyldiacylglycerol (cpd25072) in ModelSEED biochemistry

formula C49H88O15, charge 0, mass 916.0; SMILES CCCCC/C=C\C/C=C\CCCCCCCC(=O)O[C@H](COC(=O)CCCCCCCCCCCCCCC)CO[C@@H]1O[C@H](CO[C@@H]2O[C@H](CO)[C@H](O)[C@H](O)[C@H]2O)[C@H](O)[C@H](O)[C@H]1O; InChIKey QZXMUPATKGLZAP-GNSPKCTRSA-N

Synonyms: 1-hexadecanoyl-2-(9Z,12Z-octadecadienoyl)-3-O-[alpha-D-galactosyl-(1->6)-O-beta-D-galactosyl]-sn-glycerol; 16:0-18:2-DGDG

MetaCyc CPD-8163

Formed in:
- UDP-galactose + 1-(9Z-octadecenoyl)-2-hexadecanoyl-3-O-beta-D-galactosyl-sn-glycerol <=> UDP + 3 H+ + 1-16:0-2-18:2-digalactosyldiacylglycerol (rxn38914, EC 2.4.1.241)
- UDP-galactose + 1-(9Z-octadecenoyl)-2-(7Z-hexadecenoyl)-3-O-beta-D-galactosyl-sn-glycerol, <=> UDP + H+ + 1-16:0-2-18:2-digalactosyldiacylglycerol (rxn38919, EC 2.4.1.241)
- UDP-galactose + 3 H+ + 1-(9Z,12Z-octadecadienoyl)-2-(7Z,10Z-hexadecadienoyl)-3-O-beta-D-galactosyl-sn-glycerol <=> UDP + 1-16:0-2-18:2-digalactosyldiacylglycerol (rxn38924, EC 2.4.1.241)
- UDP-galactose + 1-(9Z,12Z-octadecadienoyl)-2-hexadecanoyl-3-O-beta-D-galactosyl-sn-glycerol <=> UDP + H+ + 1-16:0-2-18:2-digalactosyldiacylglycerol (rxn38933, EC 2.4.1.241)
- UDP-galactose + H+ + 1-(9Z,12Z,15Z-octadecatrienoyl)-2-hexadecanoyl-3-O-beta-D-galactosyl-sn-glycerol <=> UDP + 1-16:0-2-18:2-digalactosyldiacylglycerol (rxn38937, EC 2.4.1.241)
- UDP-galactose + H+ + 1-(9Z,12Z-octadecadienoyl)-2-(7Z-hexadecenoyl)-3-O-beta-D-galactosyl-sn-glycerol <=> UDP + 1-16:0-2-18:2-digalactosyldiacylglycerol (rxn38942, EC 2.4.1.241)
- UDP-galactose + 3 H+ + 1-(9Z,12Z,15Z-octadecatrienoyl)-2-(7Z-hexadecenoyl)-3-O-beta-D-galactosyl-sn-glycerol <=> UDP + 1-16:0-2-18:2-digalactosyldiacylglycerol (rxn38947, EC 2.4.1.241)
- UDP-galactose + H+ + 1-(9Z-octadecenoyl)-2-(7Z,10Z-hexadecadienoyl)-3-O-beta-D-galactosyl-sn-glycerol <=> UDP + 1-16:0-2-18:2-digalactosyldiacylglycerol (rxn38952, EC 2.4.1.241)
- UDP-galactose + 3 H+ + 1-(9Z-octadecenoyl)-2-(7Z,10Z,13Z-hexadecatrienoyl)-3-O-beta-D-galactosyl-sn-glycerol <=> UDP + 1-16:0-2-18:2-digalactosyldiacylglycerol (rxn38962, EC 2.4.1.241)
Consumed in:
- 1-16:0-2-18:2-digalactosyldiacylglycerol <=> 2 H+ + 1-16:0-2-18:3-digalactosyldiacylglycerol (rxn24863, EC 1.14.99.-)
- UDP + 1-16:0-2-18:2-digalactosyldiacylglycerol => UDP-galactose + 7 H+ + 1-(9Z,12Z,15Z-octadecatrienoyl)-2-(7Z,10Z,13Z-hexadecatrienoyl)-3-O-beta-D-galactosyl-sn-glycerol (rxn38929, EC 2.4.1.241)
- UDP + 1-16:0-2-18:2-digalactosyldiacylglycerol => UDP-galactose + 5 H+ + 1-(9Z,12Z,15Z-octadecatrienoyl)-2-(7Z,10Z-hexadecadienoyl)-3-O-beta-D-galactosyl-sn-glycerol (rxn38957, EC 2.4.1.241)
- UDP + 1-16:0-2-18:2-digalactosyldiacylglycerol => UDP-galactose + 5 H+ + 1-(9Z,12Z-octadecadienoyl)-2-(7Z,10Z,13Z-hexadecatrienoyl)-3-O-beta-D-galactosyl-sn-glycerol (rxn38967, EC 2.4.1.241)
- O2 + 2 H+ + 1-16:0-2-18:2-digalactosyldiacylglycerol + 2 Reduced-ferredoxins <=> 2 H2O + 1-16:0-2-18:3-digalactosyldiacylglycerol + 2 Oxidized-ferredoxins (rxn48371)